Organism: Homo sapiens
Source: Ramilowski location, location

Members (67):
- ABO, APH1A, ARAP1, ASAP2, B3GALT6, B4GALNT3, B4GALNT4, B4GALT1, B4GALT2, B4GALT3, B4GALT4, B4GALT5, B4GALT6, B4GALT7, CANT1, CHPF, CHPF2, CHSY1, CHSY3, COG3, CSGALNACT1, CSGALNACT2, FUT1, FUT10, FUT11, FUT2, FUT3, FUT4, FUT5, FUT6, FUT7, FUT8, FUT9, GAL3ST2, GAL3ST3, GAL3ST4, GALNT1, GALNT2, GALNT3, GOLGA1, GOLGA2, GOLGA3, GOLGA8A, GOLGA8B, GOLIM4, GOLPH3, GOLPH3L, HACE1, INPP5E, MOB4
- NAGPA, NCS1, PITPNM1, PSENEN, SAR1B, SCFD1, SORT1, ST3GAL1, ST3GAL2, ST3GAL3, ST3GAL4, ST6GAL1, ST6GAL2, TMED2, TMED3, UXS1, YIPF5

Category: golgi stack membrane